Curated chemical-gene interactions, Comparative Toxicogenomics Database
Organism: Mus musculus

Interactions in context:
- the compound inhibits the reaction [2,2-(2-chlorophenyl-4'-chlorophenyl)-1,1-dichloroethene results in increased activity of CASP3 protein] (PMID 32721735)
- the compound inhibits the reaction [Dichlorodiphenyl Dichloroethylene results in increased activity of CASP3 protein] (PMID 32721735)

Effects on cell and tissue processes:
- the compound inhibits the reaction [2,2-(2-chlorophenyl-4'-chlorophenyl)-1,1-dichloroethene results in increased lactate dehydrogenase activity], in Embryo, Mammalian, Neocortex, Cells, Cultured (PMID 32721735)
- the compound inhibits the reaction [Dichlorodiphenyl Dichloroethylene results in increased lactate dehydrogenase activity], in Embryo, Mammalian, Neocortex, Cells, Cultured (PMID 32721735)

Compound: ethyl (5-(diethylglycyl)-10,11-dihydro-5H-dibenzo(b,f)azepin-3-yl)carbamate (MeSH C000611514)
